Reaction: butanamide = butanenitrile + H2O
Mass and charge balanced.
Compounds:
- butanamide (MNXM10837; chebi:50724), C4H9NO, charge 0, SMILES CCCC(N)=O
- butanenitrile (MNXM16414; chebi:51937), C4H7N, charge 0, SMILES CCCC#N
- H2O (WATER; mnx:WATER), H2O, charge 0, SMILES [H]O[H]

The same reaction in each source database:
- MetaCyc: butyramide <= n-butyronitrile + H2O
- ModelSEED: butanamide = H2O + 1-cyanopropane

Names: nitrile hydratase
EC numbers: 4.2.1.84 (nitrile hydratase)
Source identifiers: MetaCyc RXN-14726, ModelSEED rxn47952
MetaNetX MNXR118877
